SMURF1 (SMAD specific E3 ubiquitin protein ligase 1)
Homo sapiens, CollecTRI2

Regulator class: candidate transcription cofactor
Content: signed links from curated resources and from text mining of abstracts (ExTRI2); counts in brackets are statements of an increase or a decrease

Activated targets (20):
- ATF6 (activating transcription factor 6): ExTRI2; PMID 21454619
- BTRC (beta-transducin repeat containing E3 ubiquitin protein ligase): ExTRI2 (2 up, 0 down); PMID 37348673, 28063214
- CD44 (CD44 molecule (IN blood group)): ExTRI2; PMID 25471937
- CDH2 (cadherin 2): ExTRI2; PMID 30672020
- DSPP (dentin sialophosphoprotein): ExTRI2; PMID 25260729
- EIF4EBP1 (eukaryotic translation initiation factor 4E binding protein 1): ExTRI2; PMID 34917902
- ESR1 (estrogen receptor 1): ExTRI2; PMID 29433542
- FGFR2 (fibroblast growth factor receptor 2): ExTRI2; PMID 37024477
- FN1 (fibronectin 1): ExTRI2 (2 up, 1 down); PMID 34061176, 29248720
- ID1 (inhibitor of DNA binding 1): ExTRI2; PMID 37416767
- MMP2 (matrix metallopeptidase 2): ExTRI2 (2 up, 0 down); PMID 33842583, 30672020
- MMP9 (matrix metallopeptidase 9): ExTRI2 (2 up, 1 down); PMID 33842583, 30672020, 33377649
- NFE2L2 (NFE2 like bZIP transcription factor 2): ExTRI2 (2 up, 0 down); PMID 37091902, 36810259, 37316499
- NLRP3 (NLR family pyrin domain containing 3): ExTRI2; PMID 37348673
- PARD6A (par-6 family cell polarity regulator alpha): ExTRI2; PMID 18343818, 21262463, 32887692
- PCNA (proliferating cell nuclear antigen): ExTRI2; PMID 30672020
- RAC1 (Rac family small GTPase 1): ExTRI2; PMID 24589622
- RPS6KB1 (ribosomal protein S6 kinase B1): ExTRI2; PMID 34917902
- TCF4 (transcription factor 4): ExTRI2; PMID 25311538
- VIM (vimentin): ExTRI2; PMID 30672020

Repressed targets (65):
- ACVR1 (activin A receptor type 1): ExTRI2 (0 up, 2 down); PMID 28847510
- ATG5 (autophagy related 5): ExTRI2 (0 up, 2 down); PMID 35194023
- BCL2 (BCL2 apoptosis regulator): ExTRI2 (1 up, 1 down); PMID 32871042
- BGLAP (bone gamma-carboxyglutamate protein): ExTRI2; PMID 24831974
- CCL20 (C-C motif chemokine ligand 20): ExTRI2; PMID 30504095
- CCND1 (cyclin D1): ExTRI2; PMID 20200942
- CDH1 (cadherin 1): ExTRI2 (0 up, 2 down); PMID 28321604, 30672020
- CTNNB1 (catenin beta 1): ExTRI2 (1 up, 1 down); PMID 25311538, 26015066
- CXCL2 (C-X-C motif chemokine ligand 2): ExTRI2; PMID 30504095
- CYP17A1 (cytochrome P450 family 17 subfamily A member 1): ExTRI2; PMID 29565736
- DAB2 (DAB adaptor protein 2): ExTRI2; PMID 28396841
- DAB2IP (DAB2 interacting protein): ExTRI2 (1 up, 5 down); PMID 27036023, 28731194, 30672020, 35562342
- DOC2A (double C2 domain alpha): ExTRI2; PMID 28731194
- GLA (galactosidase alpha): ExTRI2 (0 up, 2 down); PMID 17978583
- GPBAR1 (G protein-coupled bile acid receptor 1): ExTRI2 (0 up, 2 down); PMID 37481723
- HAMP (hepcidin antimicrobial peptide): ExTRI2 (0 up, 2 down); PMID 31418854
- HSD17B3 (hydroxysteroid 17-beta dehydrogenase 3): ExTRI2; PMID 29565736
- ICAM1 (intercellular adhesion molecule 1): ExTRI2 (1 up, 1 down); PMID 29248720
- IL6 (interleukin 6): ExTRI2; PMID 30504095
- ITGB1 (integrin subunit beta 1): ExTRI2 (0 up, 2 down); PMID 28408404
- JUNB (JunB proto-oncogene, AP-1 transcription factor subunit): ExTRI2 (0 up, 2 down); PMID 21454619, 20200942
- KISS1 (KiSS-1 metastasis suppressor): ExTRI2; PMID 30244247
- KLF2 (KLF transcription factor 2): ExTRI2; PMID 21382345
- LHX9 (LIM homeobox 9): ExTRI2 (0 up, 4 down); PMID 29565736
- LPIN1 (lipin 1): ExTRI2 (0 up, 2 down); PMID 36775348, 35672379
- MAP3K2 (mitogen-activated protein kinase kinase kinase 2): ExTRI2; PMID 21454619, 28658604, 30504095
- MAPK8 (mitogen-activated protein kinase 8): ExTRI2; PMID 29550577
- MCAM (melanoma cell adhesion molecule): ExTRI2; PMID 26004137
- MLYCD (malonyl-CoA decarboxylase): ExTRI2 (0 up, 2 down); PMID 35672379, 36775348
- NEDD4 (NEDD4 E3 ubiquitin protein ligase): ExTRI2; PMID 33875644
- NR4A1 (nuclear receptor subfamily 4 group A member 1): ExTRI2; PMID 23584473
- NR5A1 (nuclear receptor subfamily 5 group A member 1): ExTRI2; PMID 29565736
- PPARG (peroxisome proliferator activated receptor gamma): ExTRI2 (0 up, 2 down); PMID 30566427
- PRICKLE1 (prickle planar cell polarity protein 1): ExTRI2; PMID 21454619
- PTEN (phosphatase and tensin homolog): ExTRI2 (0 up, 4 down); PMID 34917902, 32938489, 36650556, 32737433
- RHOA (ras homolog family member A): ExTRI2 (1 up, 8 down); PMID 21454619, 24241683, 30158054, 18208356, 16472676, 15710384, 14657501, 28658604 and 6 more
- RHOB (ras homolog family member B): ExTRI2; PMID 25249323, 30587574
- RUNX2 (RUNX family transcription factor 2): ExTRI2 (1 up, 14 down); PMID 33090007, 33425934, 25260729, 16373342, 21600649, 30769134, 27052174, 24631292 and 3 more
- SIRT1 (sirtuin 1): ExTRI2; PMID 36601735
- SMAD1 (SMAD family member 1): ExTRI2 (0 up, 4 down); PMID 17676934, 22670624, 14711801, 31501411, 25187260
- SMAD4 (SMAD family member 4): ExTRI2 (0 up, 2 down); PMID 15817471
- SMAD5 (SMAD family member 5): ExTRI2 (0 up, 3 down); PMID 22670624, 17676934, 14711801, 12871975
- SMAD6 (SMAD family member 6): ExTRI2; PMID 17676934, 22670624, 17215250
- SMAD7 (SMAD family member 7): ExTRI2 (0 up, 5 down); PMID 32871042, 31059771, 15183844, 17098745
- SMAD9 (SMAD family member 9): ExTRI2; PMID 14711801
- SOX9 (SRY-box transcription factor 9): ExTRI2; PMID 33090007
- SREBF1 (sterol regulatory element binding transcription factor 1): ExTRI2 (0 up, 2 down); PMID 36775348, 35672379
- SRSF5 (serine and arginine rich splicing factor 5): ExTRI2; PMID 29942010
- STAR (steroidogenic acute regulatory protein): ExTRI2; PMID 29565736
- STAT1 (signal transducer and activator of transcription 1): ExTRI2 (0 up, 3 down); PMID 32673428, 22474288, 32683298
- STK3 (serine/threonine kinase 3): ExTRI2 (0 up, 2 down); PMID 37890777
- SULT1A1 (sulfotransferase family 1A member 1): ExTRI2; PMID 17978583
- TGFB1 (transforming growth factor beta 1): ExTRI2 (0 up, 2 down); PMID 17978583, 26621452
- TGFBR1 (transforming growth factor beta receptor 1): ExTRI2; PMID 33090007
- TNF (tumor necrosis factor): ExTRI2; PMID 27133717
- TP53 (tumor protein p53): ExTRI2 (0 up, 4 down); PMID 27148690, 23595775, 28732184
- TRAF4 (TNF receptor associated factor 4): ExTRI2 (0 up, 2 down); PMID 19458200, 19937093, 23760265
- TRIB2 (tribbles pseudokinase 2): ExTRI2 (0 up, 4 down); PMID 24211582, 24089522
- USP25 (ubiquitin specific peptidase 25): ExTRI2 (0 up, 2 down); PMID 29518389
- USP5 (ubiquitin specific peptidase 5): ExTRI2 (0 up, 2 down); PMID 27133717
- UVRAG (UV radiation resistance associated): ExTRI2; PMID 35194023
- VEGFA (vascular endothelial growth factor A): ExTRI2; PMID 20631490
- WFS1 (wolframin ER transmembrane glycoprotein): ExTRI2 (0 up, 2 down); PMID 21454619, 29753111
- WNT5A (Wnt family member 5A): ExTRI2 (0 up, 2 down); PMID 35194023
- YY1 (YY1 transcription factor): ExTRI2; PMID 37994046

Targets with no sign in the literature, given a negative sign by the database's default rules (18):
- ARHGEF9 (Cdc42 guanine nucleotide exchange factor 9): ExTRI2; PMID 18208356
- FERMT2 (FERM domain containing kindlin 2): ExTRI2; PMID 28408404
- AXIN1 (axin 1): ExTRI2; PMID 23959799
- MYC (MYC proto-oncogene, bHLH transcription factor): ExTRI2; PMID 28731194
- SELL (selectin L): ExTRI2; PMID 21382345
- ING2 (inhibitor of growth family member 2): ExTRI2; PMID 20621832
- WEE1 (WEE1 G2 checkpoint kinase): ExTRI2; PMID 21382345
- ITGB1BP1 (integrin subunit beta 1 binding protein 1): ExTRI2; PMID 28049720
- ARHGEF2 (Rho/Rac guanine nucleotide exchange factor 2): ExTRI2; PMID 18208356
- PTTG1 (PTTG1 regulator of sister chromatid separation, securin): ExTRI2; PMID 28658604
- RAP1B (RAP1B, member of RAS oncogene family): ExTRI2; PMID 17318188
- BMPR2 (bone morphogenetic protein receptor type 2): ExTRI2; PMID 31578224
- STAT3 (signal transducer and activator of transcription 3): ExTRI2; PMID 37903776
- RNF123 (ring finger protein 123): ExTRI2; PMID 23007848
- CCM2 (CCM2 scaffold protein): ExTRI2; PMID 19318350
- ZEB1 (zinc finger E-box binding homeobox 1): ExTRI2; PMID 28731194
- BMP1 (bone morphogenetic protein 1): ExTRI2; PMID 21402695
- PRKCZ (protein kinase C zeta): ExTRI2; PMID 14657501
